Urdamycinone B (cpd09157) in ModelSEED biochemistry

formula C25H24O8, charge 0, mass 452.0; SMILES C[C@H]1O[C@@H](c2ccc3c(c2O)C(=O)c2ccc4c(c2C3=O)C(=O)C[C@](C)(O)C4)C[C@@H](O)[C@@H]1O; InChIKey RWSPXLDDWKEOIW-VLIDSJQPSA-N

KEGG C12404

Formed in:
- Tetrangomycin => Urdamycinone B (rxn04493)
Consumed in:
- Urdamycinone B + dTDP-beta-L-rhodinose <=> H+ + dTDP + 100-1 (rxn04494)
- Urdamycinone B => 104-2 (rxn04496)
- Urdamycinone B => Urdamycinone F (rxn04498)